Ligand: IL17D
Organism: Homo sapiens
Protein name: Interleukin-17D

Receptors in cell-cell communication lists:
1. CD93 (Complement component C1q receptor): listed by ConnectomeDB2025; inferred from the human pair; PMID 33852831